FRQ1 (SGD:S000002781)
Organism: Saccharomyces cerevisiae S288C
Type: Gene Ontology causal activity model

Annotated activities:
- FRQ1 has 1-phosphatidylinositol 4-kinase activator activity; input PIK1 [direct assay: PMID 10559922]
- FRQ1 acts in regulation of signal transduction [mutant phenotype: PMID 12477731]
Other statements:
- FRQ1 (located in Golgi membrane) [direct assay: PMID 17908202]
- FRQ1 (located in cytosol) [high throughput direct assay: PMID 26928762]